EC 3.4.21.75: Furin (BRENDA) (part 5 of 10)
Reaction: Release of mature proteins from their proproteins by cleavage of -Arg-Xaa-Yaa-Arg-/- bonds, where Xaa can by any amino acid and Yaa is Arg or Lys. Releases albumin, complement component C3 and von Willebrand factor from their respective precursors
kcat in Homo sapiens: 0.00088 s-1 for Acetyl-Orn-Ser-Lys-Arg-4-methylcoumarin 7-amide [Jean 1995a]; 0.000934 s-1 for Acetyl-Arg-Glu-Lys-Arg-4-methylcoumarin 7-amide [Jean 1995a]; 0.00111 s-1 for Acetyl-Arg-Pro-Lys-Arg-4-methylcoumarin 7-amide [Jean 1995a]; 0.00135 s-1 for acetyl-Tyr-Glu-Lys-Glu-Arg-Ser-Lys-7-amido-4-methylcoumarin [Jean 1995a]; 0.00159 s-1 for Acetyl-Lys-Ser-Lys-Arg-4-methylcoumarin 7-amide [Jean 1995a]; 0.02 s-1 for Acetyl-Arg-Lys-Lys-Arg-4-methylcoumarin 7-amide [Jean 1995a]; 0.0403 s-1 for Acetyl-Arg-Ser-Lys-Arg-4-methylcoumarin 7-amide [Jean 1995a]; 0.0507 s-1 for Acetyl-Arg-Phe-Ala-Arg-4-methylcoumarin 7-amide [Jean 1995a]; 21 s-1 for Boc-RVRR-4-methylcoumarin-7-amide (pH 7.0, 37°C) [Krysan 1999]; 50 s-1 for acetyl-norleucine-YKR-7-amido-4-methylcoumarin (pH 7.0, 37°C) [Krysan 1999]; 193 s-1 for AcRYKR-4-methylcoumarin-7-amide (pH 7.0, 37°C) [Krysan 1999]; 200 s-1 for AcRYRFKR-4-methylcoumarin-7-amide (pH 7.0, 37°C) [Krysan 1999]; 250 s-1 for AcRARYKR-4-methylcoumarin-7-amide (pH 7.0, 37°C) [Krysan 1999]; over the pH intercal 6.0 to 9.0 kcat occurs as a bell-shaped form with a maximum at pH 7.0 [Dufour 2005]; 0.5 s-1 for pro-MT-MMP 3 protein (pH 7.0, 37°C) [Izidoro 2009]; 0.54 s-1 for Pseudomonas toxin (pH 7.0, 37°C) [Izidoro 2009]; 0.7 s-1 for acetyl-RVRR-4-methylcoumarin 7-amide (pH 7.0, 37°C) [Izidoro 2009]; 0.84 s-1 for pro-MT-MMP 6 protein (pH 7.0, 37°C) [Izidoro 2009]; 1 s-1 for pro-hADAMTS-23 protein (pH 7.0, 37°C) [Izidoro 2009]; 1 s-1 for pro-hADAMTS-17 protein (pH 7.0, 37°C) [Izidoro 2009]; 1.2 s-1 for pro-hTGF-beta4 protein (pH 7.0, 37°C) [Izidoro 2009]; 1.3 s-1 for pro-MT-MMP 11 protein (pH 7.0, 37°C) [Izidoro 2009]; 1.5 s-1 for pro-hTGF-beta1 protein (pH 7.0, 37°C) [Izidoro 2009]; 2.4 s-1 for pro-MT-MMP 1 protein (pH 7.0, 37°C) [Izidoro 2009]; 3 s-1 for hBMP-2 precursor protein (second cleavage site, pH 7.0, 37°C) [Izidoro 2009]; 3.4 s-1 for pro-hTGF-beta2 protein (pH 7.0, 37°C) [Izidoro 2009]; 3.6 s-1 for hBMP-2 precursor protein (first cleavage site, pH 7.0, 37°C) [Izidoro 2009]; 3.6 s-1 for hBMP-4 precursor protein (second cleavage site, pH 7.0, 37°C) [Izidoro 2009]; 4.5 s-1 for pro-hADAM-TS 4 protein (pH 7.0, 37°C) [Izidoro 2009]; 5.5 s-1 for pro-hADAM-15 protein (pH 7.0, 37°C) [Izidoro 2009]; 5.5 s-1 for pro-MT-MMP 4 protein (pH 7.0, 37°C) [Izidoro 2009]; 5.6 s-1 for hBMP-4 precursor protein (first cleavage site, pH 7.0, 37°C) [Izidoro 2009]; 8.4 s-1 for pro-hTGF-beta3 protein (pH 7.0, 37°C) [Izidoro 2009]; 12.2 s-1 for proaerolysin (pH 7.0, 37°C) [Izidoro 2009]
kcat in Homo sapiens: 16 s-1 for Shiga toxin (pH 7.0, 37°C) [Izidoro 2009]; 40 s-1 for pro-hADAM-TS 6 protein (pH 7.0, 37°C) [Izidoro 2009]; 0.21 s-1 for Abz-SRRHKRFAGVQ-N-(2,4-dinitrophenyl)ethylenediamine (pH 7.0, 37°C, absence of Mg2+) [Izidoro 2010]; 0.6 s-1 for Abz-KIRRRRDVVDQ-N-(2,4-dinitrophenyl)ethylenediamine (pH 7.0, 37°C, absence of Mg2+) [Izidoro 2010]; 0.61 s-1 for Abz-LKRRRRDTQQQ-N-(2,4-dinitrophenyl)ethylenediamine (pH 7.0, 37°C, absence of Mg2+) [Izidoro 2010]; 1 s-1 for Abz-RRRKKRSLFGQ-N-(2,4-dinitrophenyl)ethylenediamine (pH 7.0, 37°C, absence of Mg2+) [Izidoro 2010]; 2 s-1 for Abz-NLRRRRDLVDQ-N-(2,4-dinitrophenyl)ethylenediamine (pH 7.0, 37°C, absence of Mg2+) [Izidoro 2010]; 2.4 s-1 for Abz-RRRKKRGLSGQ-N-(2,4-dinitrophenyl)ethylenediamine (pH 7.0, 37°C, absence of Mg2+) [Izidoro 2010]; 2.4 s-1 for Abz-SRRHKRFAGVQ-N-(2,4-dinitrophenyl)ethylenediamine (pH 7.0, 37°C, presence of Mg2+) [Izidoro 2010]; 2.6 s-1 for Abz-RERRRKKRGLFGQ-N-(2,4-dinitrophenyl)ethylenediamine (pH 7.0, 37°C, absence of Mg2+) [Izidoro 2010]; 3.1 s-1 for Abz-KIRRRRDVVDQ-N-(2,4-dinitrophenyl)ethylenediamine (pH 7.0, 37°C, presence of Mg2+) [Izidoro 2010]; 3.5 s-1 for Abz-NLRRRRDLVDQ-N-(2,4-dinitrophenyl)ethylenediamine (pH 7.0, 37°C, presence of Mg2+) [Izidoro 2010]; 3.6 s-1 for Abz-GRRTRREAIVQ-N-(2,4-dinitrophenyl)ethylenediamine (pH 7.0, 37°C, absence of Mg2+) [Izidoro 2010]; 4.2 s-1 for Abz-GRRTRREAIVQ-N-(2,4-dinitrophenyl)ethylenediamine (pH 7.0, 37°C, presence of Mg2+) [Izidoro 2010]; 5 s-1 for Abz-RRRKKRGLFGQ-N-(2,4-dinitrophenyl)ethylenediamine (pH 7.0, 37°C, presence of Mg2+) [Izidoro 2010]; 5.3 s-1 for Abz-RRRAKRSPKHQ-N-(2,4-dinitrophenyl)ethylenediamine (pH 7.0, 37°C, presence of Mg2+) [Izidoro 2010]; 5.6 s-1 for Abz-SSRHRRALDTQ-N-(2,4-dinitrophenyl)ethylenediamine (pH 7.0, 37°C, absence of Mg2+) [Izidoro 2010]; 6.3 s-1 for Abz-HKREKRQAKHQ-N-(2,4-dinitrophenyl)ethylenediamine (pH 7.0, 37°C, presence of Mg2+) [Izidoro 2010]; 6.7 s-1 for Abz-LKRRRRDTQQQ-N-(2,4-dinitrophenyl)ethylenediamine (pH 7.0, 37°C, presence of Mg2+) [Izidoro 2010]; 6.7 s-1 for Abz-RRRKKRGLSGQ-N-(2,4-dinitrophenyl)ethylenediamine (pH 7.0, 37°C, presence of Mg2+) [Izidoro 2010]; 6.9 s-1 for Abz-HKREKRQAKHQ-N-(2,4-dinitrophenyl)ethylenediamine (pH 7.0, 37°C, absence of Mg2+) [Izidoro 2010]; 7.1 s-1 for Abz-SSRHRRALDTQ-N-(2,4-dinitrophenyl)ethylenediamine (pH 7.0, 37°C, presence of Mg2+) [Izidoro 2010]; 7.6 s-1 for Abz-HRREKRSVALQ-N-(2,4-dinitrophenyl)ethylenediamine (pH 7.0, 37°C, presence of Mg2+) [Izidoro 2010]
kcat in Homo sapiens: 7.6 s-1 for Abz-RRRKKRSLFGQ-N-(2,4-dinitrophenyl)ethylenediamine (pH 7.0, 37°C, presence of Mg2+) [Izidoro 2010]; 8.4 s-1 for Abz-RKRSRRQVNTQ-N-(2,4-dinitrophenyl)ethylenediamine (pH 7.0, 37°C, absence of Mg2+) [Izidoro 2010]; 8.7 s-1 for Abz-RRRAKRSPKHQ-N-(2,4-dinitrophenyl)ethylenediamine (pH 7.0, 37°C, absence of Mg2+) [Izidoro 2010]; 9.2 s-1 for Abz-SRRKRRDVTPQ-N-(2,4-dinitrophenyl)ethylenediamine (pH 7.0, 37°C, absence of Mg2+) [Izidoro 2010]; 9.2 s-1 for Abz-HRRQKRSVALQ-N-(2,4-dinitrophenyl)ethylenediamine (pH 7.0, 37°C, absence of Mg2+) [Izidoro 2010]; 9.9 s-1 for Abz-SRRKRRDVTPQ-N-(2,4-dinitrophenyl)ethylenediamine (pH 7.0, 37°C, presence of Mg2+) [Izidoro 2010]; 10 s-1 for Abz-SRRKRRSASTQ-N-(2,4-dinitrophenyl)ethylenediamine (pH 7.0, 37°C, absence of Mg2+) [Izidoro 2010]; 10.5 s-1 for Abz-SKRSRRSVSVQ-N-(2,4-dinitrophenyl)ethylenediamine (pH 7.0, 37°C, absence of Mg2+) [Izidoro 2010]; 11.1 s-1 for Abz-SRRKRRSASTQ-N-(2,4-dinitrophenyl)ethylenediamine (pH 7.0, 37°C, presence of Mg2+) [Izidoro 2010]; 11.3 s-1 for Abz-RKRSRRQVNTQ-N-(2,4-dinitrophenyl)ethylenediamine (pH 7.0, 37°C, presence of Mg2+) [Izidoro 2010]; 12.2 s-1 for Abz-HRREKRSVALQ-N-(2,4-dinitrophenyl)ethylenediamine (pH 7.0, 37°C, absence of Mg2+) [Izidoro 2010]; 12.2 s-1 for Abz-RRRDKRSVALQ-N-(2,4-dinitrophenyl)ethylenediamine (pH 7.0, 37°C, presence of Mg2+) [Izidoro 2010]; 12.3 s-1 for Abz-RERRRKKRGLFGQ-N-(2,4-dinitrophenyl)ethylenediamine (pH 7.0, 37°C, presence of Mg2+) [Izidoro 2010]; 14.6 s-1 for Abz-RRRDKRSVALQ-N-(2,4-dinitrophenyl)ethylenediamine (pH 7.0, 37°C, absence of Mg2+) [Izidoro 2010]; 14.9 s-1 for Abz-HRRQKRSVALQ-N-(2,4-dinitrophenyl)ethylenediamine (pH 7.0, 37°C, presence of Mg2+) [Izidoro 2010]; 16.4 s-1 for Abz-TRRFRRSITEQ-N-(2,4-dinitrophenyl)ethylenediamine (pH 7.0, 37°C, absence of Mg2+) [Izidoro 2010]; 18.3 s-1 for Abz-SKRSRRSVSVQ-N-(2,4-dinitrophenyl)ethylenediamine (pH 7.0, 37°C, presence of Mg2+) [Izidoro 2010]; 19.8 s-1 for Abz-TRRFRRSITEQ-N-(2,4-dinitrophenyl)ethylenediamine (pH 7.0, 37°C, presence of Mg2+) [Izidoro 2010]; 28.9 s-1 for Abz-HHRQRRSVSIQ-N-(2,4-dinitrophenyl)ethylenediamine (pH 7.0, 37°C, presence of Mg2+) [Izidoro 2010]; 29.6 s-1 for Abz-GIRRKRSVSHQ-N-(2,4-dinitrophenyl)ethylenediamine (pH 7.0, 37°C, presence of Mg2+) [Izidoro 2010]; 30.3 s-1 for Abz-GIRRKRSVSHQ-N-(2,4-dinitrophenyl)ethylenediamine (pH 7.0, 37°C, absence of Mg2+) [Izidoro 2010]; 39.5 s-1 for Abz-HHRQRRSVSIQ-N-(2,4-dinitrophenyl)ethylenediamine (pH 7.0, 37°C, absence of Mg2+) [Izidoro 2010]
kcat/KM in Homo sapiens: 45 mM-1 s-1 for Pseudomonas toxin (pH 7.0, 37°C) [Izidoro 2009]; 109 mM-1 s-1 for pro-hADAMTS-17 protein (pH 7.0, 37°C) [Izidoro 2009]; 143 mM-1 s-1 for pro-hADAMTS-23 protein (pH 7.0, 37°C) [Izidoro 2009]; 361 mM-1 s-1 for acetyl-RVRR-4-methylcoumarin 7-amide (pH 7.0, 37°C) [Izidoro 2009]; 534 mM-1 s-1 for pro-hTGF-beta4 protein (pH 7.0, 37°C) [Izidoro 2009]; 2240 mM-1 s-1 for pro-MT-MMP 6 protein (pH 7.0, 37°C) [Izidoro 2009]; 2331 mM-1 s-1 for hBMP-2 precursor protein (second cleavage site, pH 7.0, 37°C) [Izidoro 2009]; 2649 mM-1 s-1 for hBMP-4 precursor protein (second cleavage site, pH 7.0, 37°C) [Izidoro 2009]; 3700 mM-1 s-1 for hBMP-4 precursor protein (first cleavage site, pH 7.0, 37°C) [Izidoro 2009]; 4545 mM-1 s-1 for pro-MT-MMP 3 protein (pH 7.0, 37°C) [Izidoro 2009]; 6134 mM-1 s-1 for Shiga toxin (pH 7.0, 37°C) [Izidoro 2009]; 8127 mM-1 s-1 for pro-hADAM-TS 4 protein (pH 7.0, 37°C) [Izidoro 2009]; 11450 mM-1 s-1 for pro-MT-MMP 11 protein (pH 7.0, 37°C) [Izidoro 2009]; 12670 mM-1 s-1 for pro-MT-MMP 4 protein (pH 7.0, 37°C) [Izidoro 2009]; 14700 mM-1 s-1 for pro-hTGF-beta1 protein (pH 7.0, 37°C) [Izidoro 2009]; 15800 mM-1 s-1 for pro-MT-MMP 1 protein (pH 7.0, 37°C) [Izidoro 2009]; 20670 mM-1 s-1 for proaerolysin (pH 7.0, 37°C) [Izidoro 2009]; 27600 mM-1 s-1 for pro-hADAM-15 protein (pH 7.0, 37°C) [Izidoro 2009]; 34200 mM-1 s-1 for pro-hTGF-beta2 protein (pH 7.0, 37°C) [Izidoro 2009]; 50710 mM-1 s-1 for hBMP-2 precursor protein (first cleavage site, pH 7.0, 37°C) [Izidoro 2009]; 60140 mM-1 s-1 for pro-hTGF-beta3 protein (pH 7.0, 37°C) [Izidoro 2009]; 100000 mM-1 s-1 for pro-hADAM-TS 6 protein (pH 7.0, 37°C) [Izidoro 2009]; 322 mM-1 s-1 for Abz-RRRKKRGLFGQ-N-(2,4-dinitrophenyl)ethylenediamine (pH 7.0, 37°C, presence of Mg2+) [Izidoro 2010]; 559 mM-1 s-1 for Abz-SRRHKRFAGVQ-N-(2,4-dinitrophenyl)ethylenediamine (pH 7.0, 37°C, absence of Mg2+) [Izidoro 2010]; 606 mM-1 s-1 for Abz-RRRKKRSLFGQ-N-(2,4-dinitrophenyl)ethylenediamine (pH 7.0, 37°C, absence of Mg2+) [Izidoro 2010]; 710 mM-1 s-1 for Abz-RRRAKRSPKHQ-N-(2,4-dinitrophenyl)ethylenediamine (pH 7.0, 37°C, absence of Mg2+) [Izidoro 2010]; 797 mM-1 s-1 for Abz-RRRKKRGLSGQ-N-(2,4-dinitrophenyl)ethylenediamine (pH 7.0, 37°C, absence of Mg2+) [Izidoro 2010]; 1291 mM-1 s-1 for Abz-RKRSRRQVNTQ-N-(2,4-dinitrophenyl)ethylenediamine (pH 7.0, 37°C, absence of Mg2+) [Izidoro 2010]; 1303 mM-1 s-1 for Abz-LKRRRRDTQQQ-N-(2,4-dinitrophenyl)ethylenediamine (pH 7.0, 37°C, presence of Mg2+) [Izidoro 2010]
kcat/KM in Homo sapiens: 1470 mM-1 s-1 for Abz-NLRRRRDLVDQ-N-(2,4-dinitrophenyl)ethylenediamine (pH 7.0, 37°C, absence of Mg2+) [Izidoro 2010]; 1555 mM-1 s-1 for Abz-RERRRKKRGLFGQ-N-(2,4-dinitrophenyl)ethylenediamine (pH 7.0, 37°C, absence of Mg2+) [Izidoro 2010]; 1707 mM-1 s-1 for Abz-SSRHRRALDTQ-N-(2,4-dinitrophenyl)ethylenediamine (pH 7.0, 37°C, presence of Mg2+) [Izidoro 2010]; 1992 mM-1 s-1 for Abz-SRRKRRSASTQ-N-(2,4-dinitrophenyl)ethylenediamine (pH 7.0, 37°C, absence of Mg2+) [Izidoro 2010]; 2184 mM-1 s-1 for Abz-LKRRRRDTQQQ-N-(2,4-dinitrophenyl)ethylenediamine (pH 7.0, 37°C, absence of Mg2+) [Izidoro 2010]; 2354 mM-1 s-1 for Abz-HKREKRQAKHQ-N-(2,4-dinitrophenyl)ethylenediamine (pH 7.0, 37°C, presence of Mg2+) [Izidoro 2010]; 3085 mM-1 s-1 for Abz-GRRTRREAIVQ-N-(2,4-dinitrophenyl)ethylenediamine (pH 7.0, 37°C, absence of Mg2+) [Izidoro 2010]; 4383 mM-1 s-1 for Abz-RRRAKRSPKHQ-N-(2,4-dinitrophenyl)ethylenediamine (pH 7.0, 37°C, presence of Mg2+) [Izidoro 2010]; 6000 mM-1 s-1 for Abz-KIRRRRDVVDQ-N-(2,4-dinitrophenyl)ethylenediamine (pH 7.0, 37°C, absence of Mg2+) [Izidoro 2010]; 6488 mM-1 s-1 for Abz-SSRHRRALDTQ-N-(2,4-dinitrophenyl)ethylenediamine (pH 7.0, 37°C, absence of Mg2+) [Izidoro 2010]; 9031 mM-1 s-1 for Abz-HHRQRRSVSIQ-N-(2,4-dinitrophenyl)ethylenediamine (pH 7.0, 37°C, presence of Mg2+) [Izidoro 2010]; 10610 mM-1 s-1 for Abz-NLRRRRDLVDQ-N-(2,4-dinitrophenyl)ethylenediamine (pH 7.0, 37°C, presence of Mg2+) [Izidoro 2010]; 17730 mM-1 s-1 for Abz-HKREKRQAKHQ-N-(2,4-dinitrophenyl)ethylenediamine (pH 7.0, 37°C, absence of Mg2+) [Izidoro 2010]; 20190 mM-1 s-1 for Abz-GRRTRREAIVQ-N-(2,4-dinitrophenyl)ethylenediamine (pH 7.0, 37°C, presence of Mg2+) [Izidoro 2010]; 20470 mM-1 s-1 for Abz-SRRKRRDVTPQ-N-(2,4-dinitrophenyl)ethylenediamine (pH 7.0, 37°C, absence of Mg2+) [Izidoro 2010]; 25360 mM-1 s-1 for Abz-SKRSRRSVSVQ-N-(2,4-dinitrophenyl)ethylenediamine (pH 7.0, 37°C, absence of Mg2+) [Izidoro 2010]; 28360 mM-1 s-1 for Abz-TRRFRRSITEQ-N-(2,4-dinitrophenyl)ethylenediamine (pH 7.0, 37°C, absence of Mg2+) [Izidoro 2010]; 29660 mM-1 s-1 for Abz-RRRDKRSVALQ-N-(2,4-dinitrophenyl)ethylenediamine (pH 7.0, 37°C, presence of Mg2+) [Izidoro 2010]; 30500 mM-1 s-1 for Abz-RRRKKRGLSGQ-N-(2,4-dinitrophenyl)ethylenediamine (pH 7.0, 37°C, presence of Mg2+) [Izidoro 2010]; 32430 mM-1 s-1 for Abz-HRRQKRSVALQ-N-(2,4-dinitrophenyl)ethylenediamine (pH 7.0, 37°C, absence of Mg2+) [Izidoro 2010]; 33040 mM-1 s-1 for Abz-RRRKKRSLFGQ-N-(2,4-dinitrophenyl)ethylenediamine (pH 7.0, 37°C, presence of Mg2+) [Izidoro 2010]
kcat/KM in Homo sapiens: 33860 mM-1 s-1 for Abz-SRRHKRFAGVQ-N-(2,4-dinitrophenyl)ethylenediamine (pH 7.0, 37°C, presence of Mg2+) [Izidoro 2010]; 37350 mM-1 s-1 for Abz-SKRSRRSVSVQ-N-(2,4-dinitrophenyl)ethylenediamine (pH 7.0, 37°C, presence of Mg2+) [Izidoro 2010]; 37360 mM-1 s-1 for Abz-TRRFRRSITEQ-N-(2,4-dinitrophenyl)ethylenediamine (pH 7.0, 37°C, presence of Mg2+) [Izidoro 2010]; 37510 mM-1 s-1 for Abz-RRRDKRSVALQ-N-(2,4-dinitrophenyl)ethylenediamine (pH 7.0, 37°C, absence of Mg2+) [Izidoro 2010]; 38300 mM-1 s-1 for Abz-HRREKRSVALQ-N-(2,4-dinitrophenyl)ethylenediamine (pH 7.0, 37°C, presence of Mg2+) [Izidoro 2010]; 40270 mM-1 s-1 for Abz-HRRQKRSVALQ-N-(2,4-dinitrophenyl)ethylenediamine (pH 7.0, 37°C, presence of Mg2+) [Izidoro 2010]; 53450 mM-1 s-1 for Abz-KIRRRRDVVDQ-N-(2,4-dinitrophenyl)ethylenediamine (pH 7.0, 37°C, presence of Mg2+) [Izidoro 2010]; 55640 mM-1 s-1 for Abz-HRREKRSVALQ-N-(2,4-dinitrophenyl)ethylenediamine (pH 7.0, 37°C, absence of Mg2+) [Izidoro 2010]; 56300 mM-1 s-1 for Abz-RKRSRRQVNTQ-N-(2,4-dinitrophenyl)ethylenediamine (pH 7.0, 37°C, presence of Mg2+) [Izidoro 2010]; 66000 mM-1 s-1 for Abz-SRRKRRDVTPQ-N-(2,4-dinitrophenyl)ethylenediamine (pH 7.0, 37°C, presence of Mg2+) [Izidoro 2010]; 70550 mM-1 s-1 for Abz-GIRRKRSVSHQ-N-(2,4-dinitrophenyl)ethylenediamine (pH 7.0, 37°C, presence of Mg2+) [Izidoro 2010]; 76230 mM-1 s-1 for Abz-SRRKRRSASTQ-N-(2,4-dinitrophenyl)ethylenediamine (pH 7.0, 37°C, presence of Mg2+) [Izidoro 2010]; 77100 mM-1 s-1 for Abz-GIRRKRSVSHQ-N-(2,4-dinitrophenyl)ethylenediamine (pH 7.0, 37°C, absence of Mg2+) [Izidoro 2010]; 116100 mM-1 s-1 for Abz-HHRQRRSVSIQ-N-(2,4-dinitrophenyl)ethylenediamine (pH 7.0, 37°C, absence of Mg2+) [Izidoro 2010]; 123000 mM-1 s-1 for Abz-RERRRKKRGLFGQ-N-(2,4-dinitrophenyl)ethylenediamine (pH 7.0, 37°C, presence of Mg2+) [Izidoro 2010]
Specific activity in Homo sapiens: 57 µmol/min/mg (purified recombinant enzyme, pH 7.0, 37°C) [Dahms 2014]
Function in Homo sapiens: physiological function (furin activation of the C-terminus of Sema3F produces a species that potently inhibits the binding of VEGF to neuropilin, the C-terminal neuropilin binding region of human Sema3F comprises residues 605-785. Furin processing of semaphorin 3F determines its anti-angiogenic activity by regulating direct binding and competition for neuropilin, mechanism, overview) [Parker 2010]; physiological function (the bioluminescence emission in the presence of firefly luciferase is furin-dependent and specific, furin activates the luciferase activity 7fold) [Dragulescu-Andrasi 2009]; malfunction (inhibition of furin inhibits processing of pro-B-type natriuretic peptide) [Semenov 2009]; malfunction (blockade of furin activity and furin-induced tumor cells malignant phenotypes by the chemically synthesized human furin prodomain, overview) [Basak 2010]; physiological function (furin is responsible for the shedding of the endogenous (pro)renin receptor, (P)RR, it generates the soluble form of (P)RR, in cultured cells) [Cousin 2009]; physiological function furin and related proprotein convertases cleave the multibasic motifs R-X-R/K/X-R in the precursor proteins and, as a result, transform the latent proproteins into biologically active proteins and peptides [Remacle 2010]; physiological function (furin cleavage of CD109 is necessary for its biological activity, CD109 negatively regulates transforming growth factor-beta signaling in keratinocytes by directly modulating receptor activity. Processing of CD109 into 180 kDa and 25kDa proteins by furin, followed by complex formation with the type I TGF-beta receptor is required for the regulation of TGF-beta signaling in cancer cells and keratinocytes) [Hagiwara 2010]; malfunction (furin is involved in many physiological and pathological processes) [Zhou 2009]; physiological function (furin is involved in many physiological and pathological processes, it plays a role in human trophoblast invasion and migration) [Zhou 2009]; malfunction (furin is linked to cancer, tumorgenesis, and viral and bacterial pathogenesis) [Basak 2009]; physiological function (furin is involved in processing of bone morphogenetic protein BMP10. Processing occurs mostly intracellularly, but also at the cell surface) [Susan-Resiga 2011]; physiological function (hypoxia triggers relocalization of furin from the trans-Golgi network to endosomomal compartments and the cell surface in cancer cells. Exposing these cells back to normoxic conditions reverses furin redistribution, suggesting that the tumor microenvironment modulates furin trafficking in a highly regulated manner. Both Rab4GTPase-dependent recycling and interaction of furin with the cytoskeletal anchoring protein, filami A, are essential for the cell surface relocalization of furin. Interference with the association of furin with filamin A, prevents cell surface relocalization of furin and abolishes the ability of cancer cells to migrate in response to hypoxia) [Arsenault 2012]
Function in Homo sapiens: evolution (furin is a member of the pro-hormone/pro-protein convertase family of subtilisin-like endoproteinases) [Dahms 2014]; malfunction (furin-specific siRNAs or inhibitors inhibit cell fusion in choriocarcinoma BeWo cells, as well as trophoblast syncytialization in human placental explants) [Zhou 2013]; physiological function (the multinucleated syncytial trophoblast, which forms the outermost layer of the placenta and serves multiple functions, is differentiated from and maintained by cytotrophoblast cell fusion. Cytotrophoblast cell fusion and syncytialization are accompanied by furin expression. Processing of type 1 IGF receptor by furin is an essential mechanism for syncytialization. Furin function is required for the development of syncytiotrophoblast structure in the labyrinth layer, as well as for normal embryonic development) [Zhou 2013]; physiological function (furin is the major processing protease of the secretory pathway. GPR107 localizes to the trans-Golgi network and is essential for retrograde transport. It is cleaved by the endoprotease furin) [Tafesse 2014]; evolution (furin is a member of the proprotein convertase family) [Tse 2014]; physiological function (the furin expression level is directly proportional to the efficiency of hemagglutinin cleavage, with implications for viral spread in the host, activation mechanism of avian influenza virus H9N2 by furin, overview) [Tse 2014]; evolution (the enzyme belongs to the family of serine proteases) [Fu 2015]; malfunction (furin siRNAs upregulate HIF-1alpha protein under normoxic condition to a level similar to that obtained by cobalt chloride treatment, eventually leading to activation of VEGF-A synthesis in two human head and neck squamous cell carcinoma cell lines. HIF-1alpha induction of the enzyme siRNAs and either cobalt chloride or the 26S ribosome inhibitor, MG-132, suggesting a post-transcriptional enzyme-mediated regulation, the induction by siRNAs is inhibited by a specific IGF-1R signaling inhibitor) [Fu 2015]; physiological function (regulation of HIF-1 alpha, a major transcription factor involved in tumorigenesis by sensing intratumoral hypoxia, by the proprotein convertases furin and PC7 in human squamous carcinoma cells, overview. Furin is one of the numerous target genes regulated by HIF-1alpha transactivation and its distribution into endosomal compartments and onto the cell surface can be triggered by hypoxia via HIF-1alpha, overview) [Fu 2015]; evolution (the enzyme belongs to the proprotein convertase family of proteases) [Harihar 2014]
Function in Homo sapiens: malfunction (knockdown of the enzyme expression in C8161.9, MelJuSo, and HeLa cells by shRNA leads to reduced or complete loss of KISS1 processing) [Harihar 2014]; physiological function (furin is involved in the secretory pathway. It is the major proprotein convertase required for KISS1-to-kisspeptin processing. KISS1 is a broadly functional secreted proprotein that is then processed into small peptides, termed kisspeptins) [Harihar 2014]; physiological function (furin cleavage of the Moloney murine leukemia virus Env precursor reorganizes the spike structure, overview) [Sjoeberg 2014]; evolution (the enzyme is a member of the subtilisin-like proprotein convertase family) [Hada 2013]; physiological function (furin mediates maturation of bone morphogenetic protein-4) [Hada 2013]; malfunction (ablation of productive infectious bronchitis virus, IBV, infection by knockdown of furin expression in H1299 cells) [Tay 2012]; metabolism (cellular furin content might be a potential factor determining the susceptibility of cultured human and animal cells to coronavirus infectious bronchitis virus infection) [Tay 2012]; evolution (furin belongs to the proprotein convertase subtilisin/kexin (PCSK) family of enzymes play a crucial role in processing and trafficking of a wide variety of precursor proteins such as hormones, receptors, and enzymes) [Pearce 2019]; malfunction (dysregulation of furin is implicated in numerous disease states, including cancer and fibrosis) [Pearce 2019]; physiological function (furin is a calcium-dependent serine endoprotease that processes a wide variety of proproteins involved in cell function and homeostasis) [Pearce 2019]; X-ray structures of the proprotein convertase furin bound with substrate analogue inhibitors reveal substrate specificity determinants beyond the S4 pocket, overview. Substrate specificity is mediated at the P4-P6 binding sites of furin [Dahms 2018]; physiological function (proprotein convertase furin is a highly specific serine protease modifying and thereby activating proteins in the secretory pathway by proteolytic cleavage. Its substrates are involved in many diseases, including cancer and infections caused by bacteria and viruses) [Dahms 2018]; evolution (four of nine conserved proprotein convertases (PCs), including furin, Pace4, PC5A/B, and PC7, cleave substrates after the minimal dibasic recognition motif (K/R)-(X)n-(K/R)Y, where n is 0, 2, 4, or 6 and X can be any amino acid. In 152 PC sequences examined across species, the catalytic sites are 95% identical) [Ginefra 2018]
Function in Homo sapiens: malfunction (the PLC motif in the cytosolic tail of proprotein convertase 7 (PC7) is dispensable for endosomal activity, but it is specifically required for trans-Golgi network (TGN) recycling and to rescue proactivin-A cleavage in furin-depleted B16-F1 melanoma cells. PC7 complements furin in cleaving Notch1 independently of PLC-mediated TGN access) [Ginefra 2018]; metabolism (all proprotein convertase (PC) activity detected in the trans-Golgi network/endosomal system of B16-F1 cells is mediated by furin, but not by endogenous PC7) [Ginefra 2018]; physiological function (CRISPR editing reveals that both furin and PC7 are functional in B16-F1 cells and able to substitute for each other during Notch1 and ADAM10 precursor processing) [Ginefra 2018]; evolution (furin belongs to the family of Ca2+-dependent proprotein convertases (PCs), all of which contain a subtilisin-like serine protease domain. Furin and the other six basic PCs, i.e. PC1, PC2, PC4, PACE4, PC5, and PC7, cleave their substrates at multibasic sequences mainly after arginine, whereas the nonbasic PC site-1 protease (S1P) cleaves preferentially after leucine, valine, or isoleucine) [Van Lam van 2019]; physiological function (activation of viral glycoproteins or bacterial toxins, furin and other PCs contribute to the propagation of certain pathogenic viruses and to the toxicity of some bacteria) [Van Lam van 2019]; malfunction (the inhibition of furin in human Jurkat T cell lines also results in a decrease in interleukin-2 production, whereas the overexpression of wild-type furin is associated with elevated interleukin-2 levels) [Ortutay 2015]; metabolism (furin promotes the activation of T cell receptor-induced transcription factors) [Ortutay 2015]; physiological function (proprotein convertase substilisin/kexin-type (PCSK) enzymes regulate proprotein maturation by catalyzing the proteolytic cleavage of their substrates. The prototype PCSK furin is induced upon T cell receptor (TCR) activation, and its expression in T cells is critical for the maintenance of peripheral immune tolerance. Proprotein convertase furin regulates T cell receptor-induced transactivation. TGF-beta1 and NOTCH1 are synthesized initially as inactive precursors and are proteolytically activated during T cell activation. In Jurkat cells, furin is dispensable for immediate T cell receptor (TCR) signaling steps, such as ERK, ZAP70, or LAT phosphorylation. Furin regulates the expression of interleukin-2 in human Jurkat T cell lines, specific TGF-beta1-independent role for furin in interleukin-2 regulation. Furin activates specifically and nonredundantly the anti-inflammatory cytokine pro-TGF-beta1 and thus, directly modulates the activity of CD4+ and CD8+ T cells. Importantly, Furin regulates its own activity by autocleavage, and its mRNA and protein levels are modulated dynamically during alterations in T cell physiology. Furin does not affect TCR-induced immediate phosphorylation events in Jurkat T cells) [Ortutay 2015]
Function in Homo sapiens: physiological function (transforming growth factor beta (TGF-beta) is a signalling molecule that plays a key role in developmental and immunological processes in mammals. Pro-TGF-beta forms homodimers and is further processed in the trans-Golgi by a furin protease. Proteolytic cleavage by furin separates mature TGF-beta from latency-associated peptide (LAP). This dimeric complex is called the small latency complex (SLC) and keeps mature TGF-beta in an inactive form. Furin requires multiple processing steps and correct localization within the secretory pathway to become active) [Wilbers 2016]; malfunction (plant-produced human furin treated with PNGase F and Endo H does not exhibit cleavage activity. Similarly, when commercial human furin (NEB) is treated with commercial Endo H or PNGase F, no cleavage is observed for the substrate PA83) [Mamedov 2019]; physiological function (furin is a ubiquitous proprotein convertase that is involved in the processing (activation) of a wide variety of precursor proteins, including blood coagulation factors, cell surface receptors, hormones and growth factors, viral envelope glycoproteins, etc. and plays a critical regulatory role in a wide variety of cellular events) [Mamedov 2019]; evolution (furin is a member of the prototypical PC family) [Dahms 2016]; malfunction (an unbalanced activity of proprotein convertases is connected to pathologies like cancer, atherosclerosis, hypercholesterolaemia, and infectious diseases) [Dahms 2016]; enzyme modeling by molecular dynamics calculations. Furin shows a complex activation mechanism and exists in at least four defined states: (i) the off state, incompatible with substrate binding as seen in the unliganded enzyme; (ii) the active on state seen in inhibitor-bound furin; and the respective (iii) calcium-free and (iv) calcium-bound forms. The transition from the off to the on state is triggered by ligand binding at subsites S1 to S4 and appears to underlie the preferential recognition of the four-residue sequence motif of furin. Ligation by calcium at the PC-specific binding site II influences the active-site geometry and determines the rotamer state of the oxyanion hole-forming Asn295, and adds a second level of the activity modulation of furin. Analysis of substrate induced structural rearrangements of furin, the spatial restrictions at and around the catalytic serine residue 368 of furin are structurally reminiscent of typical trypsin-like proteases, overview. Hotspots of conformational changes include the catalytic residues His194, Ser368, Asn295 of the oxyanion hole, the sodium binding site (Thr309 and Ser316), and residues in direct contact with the inhibitor peptide (e.g. the region Ser253-Pro256, the alignment template). Mapping of the Calpha displacement to the surface of the structure induced by inhibitor binding reveals a concerted local rearrangement at the substrate-binding cleft [Dahms 2016]
Function in Homo sapiens: physiological function (proprotein convertases (PCs) are highly specific proteases required for the proteolytic modification of many secreted proteins. Calcium-dependent activity regulation of furin) [Dahms 2016]

References:
[Jean 1995a] Jean, F.; Boudreault, A.; Basak, A.; Seidah, N.G.; Lazure, C. Fluorescent peptidyl substrates as an aid in studying the substrate specificity of human prohormone convertase PC1 and human furin and designing a potent irreversible inhibitor (1995), J. Biol. Chem., 270, 19225-19231.
[Krysan 1999] Krysan, D.J.; Rockwell, N.C.; Fuller, R.S. Quantitative characterization of furin specificity. Energetics of substrate discrimination using an internally consistent set of hexapeptidyl methylcoumarinamides (1999), J. Biol. Chem., 274, 23229-23234.
[Dufour 2005] Dufour, E.K.; Desilets, A.; Longpre, J.M.; Leduc, R. Stability of mutant serpin/furin complexes: dependence on pH and regulation at the deacylation step (2005), Protein Sci., 14, 303-315.
[Izidoro 2009] Izidoro, M.A.; Gouvea, I.E.; Santos, J.A.; Assis, D.M.; Oliveira, V.; Judice, W.A.; Juliano, M.A.; Lindberg, I.; Juliano, L. A study of human furin specificity using synthetic peptides derived from natural substrates, and effects of potassium ions (2009), Arch. Biochem. Biophys., 487, 105-114.
[Parker 2010] Parker, M.W.; Hellman, L.M.; Xu, P.; Fried, M.G.; Vander Kooi, C.W. Furin processing of semaphorin 3F determines its anti-angiogenic activity by regulating direct binding and competition for neuropilin (2010), Biochemistry, 49, 4068-4075.
[Dragulescu-Andrasi 2009] Dragulescu-Andrasi, A.; Liang, G.; Rao, J. In vivo bioluminescence imaging of furin activity in breast cancer cells using bioluminogenic substrates (2009), Bioconjug. Chem., 20, 1660-1666.
[Semenov 2009] Semenov, A.G.; Postnikov, A.B.; Tamm, N.N.; Seferian, K.R.; Karpova, N.S.; Bloshchitsyna, M.N.; Koshkina, E.V.; Krasnoselsky, M.I.; Serebryanaya, D.V.; Katrukha, A.G. Processing of pro-brain natriuretic peptide is suppressed by O-glycosylation in the region close to the cleavage site (2009), Clin. Chem., 55, 489-498.
[Basak 2010] Basak, A.; Chen, A.; Scamuffa, N.; Mohottalage, D.; Basak, S.; Khatib, A.M. Blockade of furin activity and furin-induced tumor cells malignant phenotypes by the chemically synthesized human furin prodomain (2010), Curr. Med. Chem., 17, 2214-2221.
[Cousin 2009] Cousin, C.; Bracquart, D.; Contrepas, A.; Corvol, P.; Muller, L.; Nguyen, G. Soluble form of the (pro)renin receptor generated by intracellular cleavage by furin is secreted in plasma (2009), Hypertension, 53, 1077-1082.
[Remacle 2010] Remacle, A.G.; Gawlik, K.; Golubkov, V.S.; Cadwell, G.W.; Liddington, R.C.; Cieplak, P.; Millis, S.Z.; Desjardins, R.; Routhier, S.; Yuan, X.W.; Neugebauer, W.A.; Day, R.; Strongin, A.Y. Selective and potent furin inhibitors protect cells from anthrax without significant toxicity (2010), Int. J. Biochem. Cell Biol., 42, 987-995.
[Hagiwara 2010] Hagiwara, S.; Murakumo, Y.; Mii, S.; Shigetomi, T.; Yamamoto, N.; Furue, H.; Ueda, M.; Takahashi, M. Processing of CD109 by furin and its role in the regulation of TGF-beta signaling (2010), Oncogene, 29, 2181-2191.
[Zhou 2009] Zhou, Z.; Shen, T.; Zhang, B.H.; Lv, X.Y.; Lin, H.Y.; Zhu, C.; Xue, L.Q.; Wang, H. The proprotein convertase furin in human trophoblast: Possible role in promoting trophoblast cell migration and invasion (2009), Placenta, 30, 929-938.
[Basak 2009] Basak, A.; Khatib, A.M.; Mohottalage, D.; Basak, S.; Kolajova, M.; Bag, S.S.; Basak, A. A novel enediynyl peptide inhibitor of furin that blocks processing of proPDGF-A, B and proVEGF-C (2009), PLoS ONE, 4, e7700.
[Izidoro 2010] Izidoro, M.A.; Assis, D.M.; Oliveira, V.; Santos, J.A.; Juliano, M.A.; Lindberg, I.; Juliano, L. Effects of magnesium ions on recombinant human furin: selective activation of hydrolytic activity upon substrates derived from virus envelope glycoprotein (2010), Biol. Chem., 391, 1105-1112.
[Susan-Resiga 2011] Susan-Resiga, D.; Essalmani, R.; Hamelin, J.; Asselin, M.C.; Benjannet, S.; Chamberland, A.; Day, R.; Szumska, D.; Constam, D.; Bhattacharya, S.; Prat, A.; Seidah, N.G. Furin is the major processing enzyme of the cardiac-specific growth factor bone morphogenetic protein 10 (2011), J. Biol. Chem., 286, 22785-22794.
[Arsenault 2012] Arsenault, D.; Lucien, F.; Dubois, C.M. Hypoxia enhances cancer cell invasion through relocalization of the proprotein convertase furin from the trans-golgi network to the cell surface (2012), J. Cell. Physiol., 227, 789-800.
[Dahms 2014] Dahms, S.O.; Hardes, K.; Becker, G.L.; Steinmetzer, T.; Brandstetter, H.; Than, M.E. X-ray structures of human furin in complex with competitive inhibitors (2014), ACS Chem. Biol., 9, 1113-1118.
[Zhou 2013] Zhou, Z.; Zhang, Q.; Lu, X.; Wang, R.; Wang, H.; Wang, Y.L.; Zhu, C.; Lin, H.Y.; Wang, H. The proprotein convertase furin is required for trophoblast syncytialization (2013), Cell Death Dis., 4, e593-e602.
[Tafesse 2014] Tafesse, F.G.; Guimaraes, C.P.; Maruyama, T.; Carette, J.E.; Lory, S.; Brummelkamp, T.R.; Ploegh, H.L. GPR107, a G-protein-coupled receptor essential for intoxication by Pseudomonas aeruginosa exotoxin A, localizes to the Golgi and is cleaved by furin (2014), J. Biol. Chem., 289, 24005-24018.
[Tse 2014] Tse, L.V.; Hamilton, A.M.; Friling, T.; Whittaker, G.R. A novel activation mechanism of avian influenza virus H9N2 by furin (2014), J. Virol., 88, 1673-1683.
[Fu 2015] Fu, J.; Zhang, J.; Gong, Y.; Testa, C.L.; Klein-Szanto, A.J. Regulation of HIF-1 alpha by the proprotein convertases furin and PC7 in human squamous carcinoma cells (2015), Mol. Carcinog., 54, 698-706.
[Harihar 2014] Harihar, S.; Pounds, K.M.; Iwakuma, T.; Seidah, N.G.; Welch, D.R. Furin is the major proprotein convertase required for KISS1-to-Kisspeptin processing (2014), PLoS ONE, 9, e84958.
[Sjoeberg 2014] Sjoeberg, M.; Wu, S.R.; Loeving, R.; Rantalainen, K.; Lindqvist, B.; Garoff, H. Furin cleavage of the Moloney murine leukemia virus Env precursor reorganizes the spike structure (2014), Proc. Natl. Acad. Sci. USA, 111, 6034-6039.
[Hada 2013] Hada, K.; Isshiki, K.; Matsuda, S.; Yuasa, K.; Tsuji, A. Engineering of alpha1-antitrypsin variants with improved specificity for the proprotein convertase furin using site-directed random mutagenesis (2013), Protein Eng. Des. Sel., 26, 123-131.
[Tay 2012] Tay, F.P.; Huang, M.; Wang, L.; Yamada, Y.; Liu, D.X. Characterization of cellular furin content as a potential factor determining the susceptibility of cultured human and animal cells to coronavirus infectious bronchitis virus infection (2012), Virology, 433, 421-430.
[Pearce 2019] Pearce, K.; Overton, L.; Gampe, R.; Barrett, G.; Taylor, J.; McKee, D.; Campobasso, N.; Nolte, R.; Reid, R. BacMam production and crystal structure of nonglycosylated apo human furin at 1.89 A resolution (2019), Acta Crystallogr. Sect. F, 75, 239-245 .
[Dahms 2018] Dahms, S.O.; Hardes, K.; Steinmetzer, T.; Than, M.E. X-ray structures of the proprotein convertase furin bound with substrate analogue inhibitors reveal substrate specificity determinants beyond the S4 pocket (2018), Biochemistry, 57, 925-934 .
[Ginefra 2018] Ginefra, P.; Filippi, B.G.H.; Donovan, P.; Bessonnard, S.; Constam, D.B. Compartment-specific biosensors reveal a complementary subcellular distribution of bioactive furin and PC7 (2018), Cell Rep., 22, 2176-2189 .
[Van Lam van 2019] Van Lam van, T.; Ivanova, T.; Hardes, K.; Heindl, M.R.; Morty, R.E.; Boettcher-Friebertshaeuser, E.; Lindberg, I.; Than, M.E.; Dahms, S.O.; Steinmetzer, T. Design, synthesis, and characterization of macrocyclic inhibitors of the proprotein convertase furin (2019), ChemMedChem, 14, 673-685 .
[Ortutay 2015] Ortutay, Z.; Oksanen, A.; Aittomaeki, S.; Ortutay, C.; Pesu, M. Proprotein convertase furin regulates T cell receptor-induced transactivation (2015), J. Leukoc. Biol., 98, 73-83 .
[Wilbers 2016] Wilbers, R.H.; Westerhof, L.B.; van Raaij, D.R.; van Adrichem, M.; Prakasa, A.D.; Lozano-Torres, J.L.; Bakker, J.; Smant, G.; Schots, A. Co-expression of the protease furin in Nicotiana benthamiana leads to efficient processing of latent transforming growth factor-beta1 into a biologically active protein (2016), Plant Biotechnol. J., 14, 1695-1704 .
[Mamedov 2019] Mamedov, T.; Musayeva, I.; Acsora, R.; Gun, N.; Gulec, B.; Mammadova, G.; Cicek, K.; Hasanova, G. Engineering, and production of functionally active human furin in N. benthamiana plant in vivo post-translational processing of target proteins by furin in plants (2019), PLoS ONE, 14, e0213438 .
[Dahms 2016] Dahms, S.O.; Arciniega, M.; Steinmetzer, T.; Huber, R.; Than, M.E. Structure of the unliganded form of the proprotein convertase furin suggests activation by a substrate-induced mechanism (2016), Proc. Natl. Acad. Sci. USA, 113, 11196-11201 .